Pathway figure: Schematic presentation of Nag PTS and parts of the central metabolism of R
Paper: Proteomic and Transcriptomic Elucidation of the Mutant Ralstonia eutropha G+1 with Regard to Glucose Utilization  . Matthias Raberg, et al. Appl Environ Microbiol. 2011 Mar;77(6):2058-2070. PMC3067333, F5
Text mining of the figure suggests these Homo sapiens genes: PTS, HPR, G6PD, EDA, PDHA1, PDHB

Caption: Schematic presentation of Nag PTS and parts of the central metabolism of R. eutropha H16 that are relevant for this study. The reddish gene abbreviations (small font, italics) indicate genes being upregulated in mutant G+1 as reported by transcriptome experiments. The reddish protein abbreviations (large font) indicate proteins being increasingly synthesized in mutant G+1 in comparison to wild-type H16, as revealed by proteome analyses. The same applies to the greenish gene/protein abbreviations, but these indicate downregulation or reduced synthesis by mutant G+1 in comparison to wild-type H16. Bluish letters are common abbreviations of trivial names of the respective enzymes. Nag PTS components are as follows: nagC (outer-membrane protein (porin), nagE (sugar phosphotransferase system, membrane component EIICB), nagF (sugar phosphotransferase system, cytosolic component EIIA-HPr-EI). KDPG pathway and subsequent reactions leading to pyruvate are as follows: G6PD/Zwf1 (glucose-6-phosphate 1-dehydrogenase), 6PGL (6-phosphogluconolactonase), EDD/Edd1 (phosphogluconate dehydratase), EDA (2-keto-3-deoxygluconate-6-phosphate aldolase), G3PD/CbbG1/cbbG1 (glyceraldehyde-3-phosphate dehydrogenase), PGM (phosphoglycerate mutase), ENO (enolase), PK (pyruvate kinase), PPS (phosphoenolpyruvate kinase). PDHC (pyruvate dehydrogenase multienzyme complex) includes pdhA1 (pyruvate dehydrogenase/decarboxylase [E1 of PDHC]), pdhB (dihydrolipoamide acetyltransferase [E2 of PDHC]), pdhL (dihydrolipoamide dehydrogenase [E3 of PDHC]). Involved in TCC and PHB metabolism are cisY (citrate synthase), PhaA (acetyl-CoA acetyltransferase), PhaB1 (acetoacetyl-CoA reductase), PhaC (PHB synthase), PhaP1/phaP1 (phasin 1), phaP3 (phasin 3), PhaP4/phaP4 (phasin 4). NAD(P)-transhydrogenases include PntAa3,2,1/pntAa2,3 [NAD(P) transhydrogenase subunits alpha 1 of gene regions 1 to 3], pntAb1,2,3 [NAD(P) transhydrogenase subunits alpha 2 of gene regions 1 to 3], and pntB3 [NAD(P) transhydrogenase subunit beta of gene region 3].
